# Scrapie conformation PrPSc to Notch singling pathway
KEGG network element N01203, Homo sapiens
Type: Variant

## Definition
PRNP* -> NOTCH1

## Steps
(1) PRNP* activates NOTCH1.

## Variants
  5621v1 (PRNP*)  PRNP scrapie conformation

## Genes
  PRNP; prion protein (GeneID 5621)
  NOTCH1; notch receptor 1 (GeneID 4851)

## Network maps
  Prion disease (nt06465)

## Pathways
  Prion disease (hsa05020)

## Diseases
  Prion disease (H00061)

## References
  Ishikura N et al. Notch-1 activation and dendritic atrophy in prion disease. Proc Natl Acad Sci U S A 102:886-91 (2005) doi:10.1073/pnas.0408612101
  Dearmond SJ and Bajsarowicz K. PrPSc accumulation in neuronal plasma membranes links Notch-1 activation to dendritic degeneration in prion diseases. Mol Neurodegener 5:6 (2010) doi:10.1186/1750-1326-5-6
